Tmem204 (MGI:MGI:3039635)
Organism: Mus musculus
Type: Gene Ontology causal activity model

Annotated activities:
- Tmem204 acts causally upstream of or within regulation of vascular endothelial growth factor receptor signaling pathway [genetic interaction: PMID 20439428]
- Tmem204 acts causally upstream of or within lymph vessel development (results in development of lymphatic system) [mutant phenotype: PMID 20439428]
- Tmem204 acts causally upstream of or within smooth muscle cell differentiation (occurs in lymphatic system; results in acquisition of features of smooth muscle cell) [mutant phenotype: PMID 20439428]
- Tmem204 acts causally upstream of or within lymph vessel development (results in development of lymphatic vessel) [genetic interaction: PMID 20439428]
- Tmem204 has protein binding; input Flt4 [physical interaction: PMID 20439428]
- Tmem204 has protein binding; input Kdr [physical interaction: PMID 20439428]
Other statements:
- Tmem204 (located in plasma membrane (part of endothelial cell; part of lymphatic system)) [direct assay: PMID 20439428]